# RNF126
Type: protein
Organism: Homo sapiens
Identifier: Q9BV68
Protein name: E3 ubiquitin-protein ligase RNF126

Curated causal relations that act on it:
1. Ub:E2 (complex: E2 conjugating enzyme, Ubiquitin) up-regulates the activity of RNF126 by ubiquitination.
  Evidence (PMID 34199813; Homo sapiens): The ubiquitination process is mediated sequentially by three classes of enzymes consisting of a Ub-activating enzyme E1, a Ub-conjugating enzyme E2, and a Ub ligase E3. Ub is first activated by E1 in an adenosine 5′-triphosphate (ATP)-dependent manner t